Pathway figure: NOD-Like Receptors in Infection, Immunity, and Diseases
Paper: NOD-Like Receptors in Infection, Immunity, and Diseases. Young Keun Kim, et al. Yonsei Med J. 2016 Jan 1;57(1):5-14. PMC4696971, F2
Text mining of the figure suggests these Homo sapiens genes: NOD2, NLRP1, NLRP7, NLRC4, MYD88, NOD1, NLRP3, NAIP, ATG16L1, NLRP12, NLRP2, NLRP4, NLRC5, TRAF6

Caption: . Functions of NOD-like receptors. The NLRs activities can be divided into four broad categories; autophagy, signal transduction, transcription activation, and inflammasome formation. NOD2 induces autophagy to remove pathogens by recruiting ATG16L1 to the plasma membrane at the site of bacterial entry. NOD1 and NOD2 recognize γ-D-glutamyl-meso-diaminopimelic acid (iE-DAP) and muramyl dipeptide (MDP) respectively; thereafter they activate the NF-κB and MAPK signaling pathways. NLRP2 and NLRP4 act as negative regulators of NF-κB pathway by modifying TRAF6. CIITA and NLRC5 are transactivators of major histocompatibility complexes (MHC). Inflammasome-forming NLRs (orange circle) convert procytokines to active IL-1β and IL-18 by activating caspase-1. NOD, nucleotide-binding and oligomerization domain; NLRs, NOD-like receptors; NF-κB, nuclear factor kappa B; MAPK, mitogen-activated protein kinase; TRAF, tumor necrosis factor (TNF) receptor-associated factor; IL, interleukin; INF-γ, interferon-γ.
